N(4)-(ADP-D-ribosyl)-L-asparaginyl-[protein] (cpd42829) in ModelSEED biochemistry

Formed in:
- NAD + L-asparaginyl-[protein] <=> H+ + Nicotinamide + N(4)-(ADP-D-ribosyl)-L-asparaginyl-[protein] (rxn54430)
Consumed in:
- H2O + N(4)-(ADP-D-ribosyl)-L-asparaginyl-[protein] <=> ADPribose + L-asparaginyl-[protein] (rxn54436)